Involvement of the JAK-STAT signaling pathway in chronic inflammatory skin disease atopic dermatitis
The involvement of the JAK-STAT signaling pathway in chronic inflammatory skin disease atopic dermatitis. Lei Bao, et al. JAKSTAT. 2013 Jul 1;2(3):e24137. PMC3772104

Figure 2. Proposed mechanism of JAK-STAT involvement in atopic dermatitis (AD) development, part II. Here, Th2 cells play a significant role. By their abilities to provide IL-4 and IL-5 stimulation via the JAK-STAT pathway, immature B cells could be differentiated into mature B cell and plasma cells would undergo antibody heavy chain switching to IgE class. The subsequent binding of IgE to skin mast cells could lead to release of histamine, which is known to exacerbate AD. Similarly, this hyper Th2 immune milieu, particularly IL-4, could trigger epidermal cells to produce and release various chemokines (such as CCL26), pro-inflammatory cytokines, and angiogenic factors, leading to AD pathophysiology. Moreover, IL-5 released from this hyper Th2 milieu could, through JAK-STAT pathway, activate eosinophils, and attract them to the skin via CCL26, further worsening the AD condition. In addition, by way of IL-31, an inducer of pruritus, AD symptoms could become increasingly intensified. Black arrows indicate activation pathway. Red lines indicate inhibition pathway.

Automatic matches of the figure's words to Homo sapiens gene names (unchecked): JAK2, JAK1, CCL24, CCL26, IL19
